Antiapoptotic molecules regulate the sensitivity to apoptotic signals
An inducible caspase 9 safety switch for T-cell therapy. Karin C. Straathof, et al. Blood. 2005 Jun 1;105(11):4247-4254. PMC1895037, F1

Antiapoptotic molecules regulate the sensitivity to apoptotic signals. In human lymphocytes apoptosis can be induced through at least 2 pathways. Stimulation of the Fas receptor results in recruitment of the initiator caspase 8, through interaction with the adaptor molecule Fas-associated death domain protein (FADD) by means of its death domains (DDs) and death effector domains (DEDs). In turn, activated caspase 8 activates the effector caspases 3, 6, and 7. Alternatively, disruption of the mitochondrial membrane results in the release of cytochrome c, which activates caspase 9 through interaction with the adaptor molecule, apoptotic protease-activating factor 1 (Apaf-1). Caspase 9 is then able to activate caspase 3. The death receptor–activated extrinsic pathway can crosstalk to the intrinsic mitochondrial pathway through the caspase 8–mediated cleavage of Bid (BH3 interacting domain death agonist). Inhibitors of apoptosis that engage at different steps of these pathways regulate the balance between apoptosis and survival. FLIP prevents the full activation of caspase 8. Antiapoptotic bcl-2 (B-cell CLL/lymphoma-2) family members prevent apoptosis initiated via the mitochondria. Inhibitors of apoptosis proteins (IAPs including X-linked IAP [XIAP]) can either prevent activation of caspases 3, 7, and 9 or inhibit their activated forms. DISC indicates death-inducing signaling complex; FasL, Fas ligand; c-FLIP, cellular FLICE-like inhibitory protein.
